5-methoxycarbonylmethyl-2-thiouridine-tRNA biosynthesis in Bos taurus (Bovine)

Class: tRNA modification

Member: Cytoplasmic tRNA 2-thiolation protein 1, gene CTU1, UniProt Q0VC66, EC 2.7.7.-
  Location: Cytoplasm
  Function: Plays a central role in 2-thiolation of mcm(5)S(2)U at tRNA wobble positions of tRNA(Lys), tRNA(Glu) and tRNA(Gln). Directly binds tRNAs and probably acts by catalyzing adenylation of tRNAs, an intermediate required for 2-thiolation. It is unclear whether it acts as a sulfurtransferase that transfers sulfur from thiocarboxylated URM1 onto the uridine of tRNAs at wobble position.
  Evidence for the pathway: by sequence model
Member: Cytoplasmic tRNA 2-thiolation protein 2, gene CTU2, UniProt Q3SZG9
  Location: Cytoplasm
  Function: Plays a central role in 2-thiolation of mcm(5)S(2)U at tRNA wobble positions of tRNA(Lys), tRNA(Glu) and tRNA(Gln). May act by forming a heterodimer with CTU1/ATPBD3 that ligates sulfur from thiocarboxylated URM1 onto the uridine of tRNAs at wobble position.
  Evidence for the pathway: by sequence model
Member: Elongator complex protein 3, gene ELP3, UniProt Q2KJ61, EC 2.3.1.311
  uridine(34) in tRNA + acetyl-CoA + S-adenosyl-L-methionine + H2O => 5-(carboxymethyl)uridine(34) in tRNA + 5'-deoxyadenosine + L-methionine + CoA + 2 H(+) [RHEA:61020]
  Cofactors: [4Fe-4S] cluster
  Location: Cytoplasm. Nucleus
  Function: Catalytic tRNA acetyltransferase subunit of the elongator complex which is required for multiple tRNA modifications, including mcm5U (5-methoxycarbonylmethyl uridine), mcm5s2U (5-methoxycarbonylmethyl-2-thiouridine), and ncm5U (5-carbamoylmethyl uridine) (By similarity). In the elongator complex, acts as a tRNA uridine(34) acetyltransferase by mediating formation of carboxymethyluridine in the wobble base at position 34 in tRNAs (By similarity). May also act as a protein lysine acetyltransferase by mediating acetylation of target proteins; such activity is however unclear in vivo, and recent evidence suggests that ELP3 primarily acts as a tRNA acetyltransferase. Not a major acetyltransferase of tubulin (By similarity). Involved in neurogenesis: regulates the migration and branching of projection neurons in the developing cerebral cortex, through a process depending on alpha-tubulin acetylation (By similarity). Required for acetylation of GJA1 in the developing cerebral cortex (By similarity).
  Evidence for the pathway: by similarity
Member: Elongator complex protein 4, gene ELP4, UniProt Q2TBH6
  Location: Cytoplasm. Nucleus
  Function: Component of the elongator complex which is required for multiple tRNA modifications, including mcm5U (5-methoxycarbonylmethyl uridine), mcm5s2U (5-methoxycarbonylmethyl-2-thiouridine), and ncm5U (5-carbamoylmethyl uridine). The elongator complex catalyzes the formation of carboxymethyluridine in the wobble base at position 34 in tRNAs.
  Evidence for the pathway: by similarity
Member: Adenylyltransferase and sulfurtransferase MOCS3, gene MOCS3, UniProt A1A4L8, EC 2.7.7.80, 2.8.1.11
  [molybdopterin-synthase sulfur-carrier protein]-C-terminal Gly-Gly + ATP + H(+) = [molybdopterin-synthase sulfur-carrier protein]-C-terminal Gly-Gly-AMP + diphosphate [RHEA:43616]
  [molybdopterin-synthase sulfur-carrier protein]-C-terminal Gly-Gly-AMP + S-sulfanyl-L-cysteinyl-[cysteine desulfurase] + AH2 = [molybdopterin-synthase sulfur-carrier protein]-C-terminal-Gly-aminoethanethioate + L-cysteinyl-[cysteine desulfurase] + A + AMP + 2 H(+) [RHEA:48612]
  Cofactors: Zn(2+)
  Location: Cytoplasm, cytosol
  Function: Plays a central role in 2-thiolation of mcm(5)S(2)U at tRNA wobble positions of cytosolic tRNA(Lys), tRNA(Glu) and tRNA(Gln). Also essential during biosynthesis of the molybdenum cofactor. Acts by mediating the C-terminal thiocarboxylation of sulfur carriers URM1 and MOCS2A. Its N-terminus first activates URM1 and MOCS2A as acyl-adenylates (-COAMP), then the persulfide sulfur on the catalytic cysteine is transferred to URM1 and MOCS2A to form thiocarboxylation (-COSH) of their C-terminus. The reaction probably involves hydrogen sulfide that is generated from the persulfide intermediate and that acts as a nucleophile towards URM1 and MOCS2A. Subsequently, a transient disulfide bond is formed. Does not use thiosulfate as sulfur donor; NFS1 acting as a sulfur donor for thiocarboxylation reactions.
  Evidence for the pathway: by sequence model
Member: Ubiquitin-related modifier 1, gene URM1, UniProt Q148F0
  Location: Cytoplasm, cytosol. Nucleus
  Function: Acts as a sulfur carrier required for 2-thiolation of mcm(5)S(2)U at tRNA wobble positions of cytosolic tRNA(Lys), tRNA(Glu) and tRNA(Gln). Serves as sulfur donor in tRNA 2-thiolation reaction by being thiocarboxylated (-COSH) at its C-terminus by MOCS3. The sulfur is then transferred to tRNA to form 2-thiolation of mcm(5)S(2)U. Also acts as a ubiquitin-like protein (UBL) that is covalently conjugated via an isopeptide bond to lysine residues of target proteins such as MOCS3, ATPBD3, CTU2, USP15 and CAS. The thiocarboxylated form serves as substrate for conjugation and oxidative stress specifically induces the formation of UBL-protein conjugates.
  Evidence for the pathway: by sequence model
